Selenocysteinyl-tRNA(Sec) biosynthesis in Leifsonia xyli subsp. xyli (strain CTCB07)

Class: Aminoacyl-tRNA biosynthesis

Sub-pathway: L-seryl-tRNA(Sec) from L-serine and tRNA(Sec)
Step 1 of 1: Serine--tRNA ligase, gene serS (Lxx02390), UniProt Q6AH61, EC 6.1.1.11
  tRNA(Ser) + L-serine + ATP = L-seryl-tRNA(Ser) + AMP + diphosphate + H(+) [RHEA:12292]
  tRNA(Sec) + L-serine + ATP = L-seryl-tRNA(Sec) + AMP + diphosphate + H(+) [RHEA:42580]
  Location: Cytoplasm
  Function: Catalyzes the attachment of serine to tRNA(Ser). Is also able to aminoacylate tRNA(Sec) with serine, to form the misacylated tRNA L-seryl-tRNA(Sec), which will be further converted into selenocysteinyl-tRNA(Sec).
  Evidence for the pathway: by sequence model
